Caption: Mitochondrial use of citrate is mainly catabolic via sequential oxidative decarboxylation reactions while cytosolic utilization of citrate yields anabolic precursors. Metabolic reprogramming in KRas-driven cancer cells changes the fate of citrate from mitochondrial catabolism to the anabolic ACLY pathway. Blocking ACLY in combination with blocking GOT disturbs the reprogramming in KRas-driven cancer cells creating a synthetic lethal situation where cancer cells harboring KRas mutations undergo apoptotic cell death. Additional abbreviations: ACLYi, ACLY inhibitor (SB-204990); Cyto, cytoplasm; DHAP, dihydroxyacetone phosphate; ER, endoplasmic reticulum; GA3P, glyceraldehyde 3-phosphate; G3P, glycerol 3-phosphate; Mito, mitochondrion.
Paper: Inhibiting glutamine utilization creates a synthetic lethality for suppression of ATP citrate lyase in KRas-driven cancer cells. Ahmet Hatipoglu, et al. PLoS One. 2022;17(10):e0276579. PMC9586366, F6
Pathway figure: Anabolic and catabolic fates of citrate
